Affinisine
KEGG compound C09022

[Properties]
Formula: C20H24N2O
Exact mass: 308.1889
Mol weight: 308.42

[Cross-references]
CAS: 2912-11-0
PubChem: 11214
KNApSAcK: C00001676
NIKKAJI: J14.412F
